(L)-alpha-Terpineol (cpd08247) in ModelSEED biochemistry

formula C10H18O, charge 0, mass 154.0; SMILES CC1=CC[C@@H](C(C)(C)O)CC1; InChIKey WUOACPNHFRMFPN-SECBINFHSA-N

Synonyms: (-)-(4S)-alpha-terpineol; (-)-alpha-Terpineol; (-)-alpha-terpineol; (1S)-alpha,alpha,4-trimethyl-3-cyclohexene-1-methanol; (4S)-p-menth-1-en-8-ol; (S)-(-)-p-menth-1-en-8-ol; (S)-alpha,alpha,4-trimethyl-3-cyclohexene-1-methanol; (S)-alpha-terpineol

KEGG C11393; MetaCyc CPD-4887; ChEBI 128

Formed in:
- H2O + Geranyldiphosphate => PPi + (L)-alpha-Terpineol (rxn20209, EC 4.2.3.111)
- (E)-geranyl phosphate => PPi + (L)-alpha-Terpineol (rxn30849)
- NADPH + (R)-(+)-Citronellal => NADP + H+ + (L)-alpha-Terpineol (rxn35951, EC 1.1.1.71)
- NADH + (R)-(+)-Citronellal => NAD + H+ + (L)-alpha-Terpineol (rxn35952, EC 1.1.1.71)
- NADPH + (S)-(-)-Citronellal => NADP + H+ + (L)-alpha-Terpineol (rxn36055, EC 1.1.1.71)
- NADH + (S)-(-)-Citronellal => NAD + H+ + (L)-alpha-Terpineol (rxn36056, EC 1.1.1.71)
- NADPH + Decanal => NADP + 3 H+ + (L)-alpha-Terpineol (rxn36057, EC 1.1.1.71)
- NADH + Decanal => NAD + 3 H+ + (L)-alpha-Terpineol (rxn36058, EC 1.1.1.71)
- NADPH + H+ + Geranial => NADP + (L)-alpha-Terpineol (rxn36059, EC 1.1.1.71)
- NADH + H+ + Geranial => NAD + (L)-alpha-Terpineol (rxn36060, EC 1.1.1.71)
Consumed in:
- (L)-alpha-Terpineol => Geranyldiphosphate (rxn04283, EC 4.2.3.-)
- (L)-alpha-Terpineol <=> 1,8-Cineol (rxn04284, EC 4.2.3.-)
- NADP + (L)-alpha-Terpineol <=> NADPH + H+ + 4-isopropylcyclohexenecarbaldehyde (rxn35886, EC 1.1.1.71)
- NAD + (L)-alpha-Terpineol <=> NADH + H+ + 4-isopropylcyclohexenecarbaldehyde (rxn35887, EC 1.1.1.71)